Curated chemical-gene interactions, Comparative Toxicogenomics Database
Organism: Danio rerio

Effects on cell and tissue processes:
- Capsaicin inhibits the reaction [the compound inhibits the reaction [Excitatory Amino Acid Agonists results in increased behavioral response to acetic acid induced pain]], in Lip (PMID 30496739)
- the compound inhibits the reaction [Acetic Acid results in increased behavioral response to acetic acid induced pain], in Lip (PMID 30496739)
- the compound inhibits the reaction [Excitatory Amino Acid Agonists results in increased behavioral response to acetic acid induced pain], in Lip (PMID 30496739)
- the compound inhibits the reaction [Sodium Chloride results in increased behavioral response to acetic acid induced pain], in Cornea (PMID 30496739)
- Ruthenium Red inhibits the reaction [the compound inhibits the reaction [Excitatory Amino Acid Agonists results in increased behavioral response to acetic acid induced pain]], in Lip (PMID 30496739)
- the compound inhibits the reaction [Capsaicin results in increased behavioral response to chemical pain], in Lip (PMID 30496739)
- the compound inhibits the reaction [cinnamaldehyde results in increased behavioral response to chemical pain], in Lip (PMID 30496739)
- the compound inhibits the reaction [Menthol results in increased behavioral response to chemical pain], in Lip (PMID 30496739)
- the compound inhibits the reaction [Formaldehyde results in increased behavioral response to formalin induced pain], in Lip (PMID 30496739)
- the compound affects embryo development, in Embryo, Nonmammalian, Spine (PMID 31704064)
- the compound affects embryo development, in Embryo, Nonmammalian, Yolk Sac (PMID 31704064)
- the compound affects embryo development, in Embryo, Nonmammalian, Pericardium (PMID 31704064)
- Verapamil promotes the reaction [the compound affects embryo development], in Embryo, Nonmammalian, Yolk Sac (PMID 31704064)
- Verapamil promotes the reaction [the compound affects embryo development], in Embryo, Nonmammalian, Spine (PMID 31704064)
- Verapamil promotes the reaction [the compound affects embryo development], in Embryo, Nonmammalian, Pericardium (PMID 31704064)

Compound: Oleanolic Acid (MeSH D009828)
